MNXR157952: Lumped glycosyltransferase reactions group O:58: rhamnosyltransferase, tyvelose transferase, paratose transferase [...]

Reaction: Cytoplasmic O antigen group O:58 repeat unit on undecaprenyl diphosphate carrier (MNXM1094377) + 3 UDP (MNXM1102128) = 2 UDP-N-acetyl-beta-L-quinovosamine (MNXM1094405) + UDP-N-acetyl-alpha-D-glucosamine (MNXM1104529) + Undecaprenyl diphospho N-acetyl-glucosamine (MNXM1363753)
Not balanced or not checked.
Compounds:
- Cytoplasmic O antigen group O:58 repeat unit on undecaprenyl diphosphate carrier (MNXM1094377; biggM:udcdpglcnac_a1_3_quinac_a1_3_glcnac_b1_6_quinac)
- UDP (MNXM1102128; chebi:58223), C9H11N2O12P2, charge -3, SMILES O=C1C=CN([C@@H]2O[C@H](COP(=O)([O-])OP(=O)([O-])[O-])[C@@H](O)[C@H]2O)C(=O)N1
- UDP-N-acetyl-beta-L-quinovosamine (MNXM1094405; biggM:udpacblquia)
- UDP-N-acetyl-alpha-D-glucosamine (MNXM1104529; chebi:57705), C17H25N3O17P2, charge -2, SMILES CC(=O)N[C@H]1[C@@H](OP(=O)([O-])OP(=O)([O-])OC[C@H]2O[C@@H](N3C=CC(=O)NC3=O)[C@H](O)[C@@H]2O)O[C@H](CO)[C@@H](O)[C@@H]1O
- Undecaprenyl diphospho N-acetyl-glucosamine (MNXM1363753; biggM:unaga), C63H103NO12P2, charge -2, SMILES CC(=O)NC1C(OP(=O)([O-])OP(=O)([O-])OCC=C(C)CCC=C(C)CCC=C(C)CCC=C(C)CCC=C(C)CCC=C(C)CCC=C(C)CCC=C(C)CCC=C(C)CCC=C(C)CCC=C(C)C)OC(CO)C(O)C1O

The same reaction in each source database:
- BiGG GTLOA58 (Lumped glycosyltransferase reactions group O:58: rhamnosyltransferase, tyvelose transferase, paratose transferase [...]): 3 UDP C9H11N2O12P2 + Cytoplasmic O antigen group O:58 repeat unit on undecaprenyl diphosphate carrier = UDP-N-acetyl-D-glucosamine + Undecaprenyl diphospho N-acetyl-glucosamine + 2 UDP-N-acetyl-beta-L-quinovosamine
